Dinoprost
organism not stated, Comparative Toxicogenomics Database, MeSH D015237

Interactions in context:
- [AKR1C3 protein results in increased metabolism of Prostaglandin D2] which results in increased abundance of Dinoprost (PMID 19997560)
- [JZL 184 results in decreased activity of CES1 protein] which results in decreased hydrolysis of Dinoprost (PMID 21049984)
- [Thiophenes results in decreased activity of CES1 protein] which results in decreased hydrolysis of Dinoprost (PMID 21049984)

Effects on cell and tissue processes:
- [NPY protein co-treated with Dinoprost analog] results in increased vasoconstriction, in Mesenteric Arteries (PMID 10336522)
